daunorubicinol
Homo sapiens, Comparative Toxicogenomics Database, MeSH C000847

Interactions in context:
- [AKR1A1 results in increased metabolism of Daunorubicin] which results in increased chemical synthesis of daunorubicinol (PMID 18276838)
- [AKR1B10 protein results in increased reduction of Daunorubicin] which results in increased chemical synthesis of daunorubicinol (PMID 19028477)
- AKR1C3 protein results in increased chemical synthesis of daunorubicinol (PMID 33025066)
- [AKR1C3 protein results in increased metabolism of Daunorubicin] which results in increased abundance of daunorubicinol (PMID 32588086)
- [AKR1C3 protein results in increased reduction of Daunorubicin] which results in increased abundance of daunorubicinol (PMID 33025066, 35972551)
- enasidenib inhibits the reaction [[AKR1C3 protein results in increased reduction of Daunorubicin] which results in increased abundance of daunorubicinol] (PMID 35972551)
- NVP-BKM120 inhibits the reaction [AKR1C3 protein results in increased chemical synthesis of daunorubicinol] (PMID 30703376)
- Tretinoin inhibits the reaction [[AKR1C3 protein results in increased metabolism of Daunorubicin] which results in increased abundance of daunorubicinol] (PMID 32588086)
- [CBR1 protein results in increased reduction of Daunorubicin] which results in increased chemical synthesis of daunorubicinol (PMID 25541467)
- [CBR1 results in increased metabolism of Daunorubicin] which results in increased chemical synthesis of daunorubicinol (PMID 20670211)
- [[Curcumin binds to and results in decreased activity of CBR1 protein] which results in decreased reduction of Daunorubicin] which results in decreased chemical synthesis of daunorubicinol (PMID 25541467)

Effects on cell and tissue processes:
- [[zosuquidar trihydrochloride results in increased daunorubicin transport] which results in increased uptake of Daunorubicin] which results in increased chemical synthesis of daunorubicinol, in Macrophages, Cell Line, Tumor (PMID 33025066)
